Schematic illustration of the IPF fibroblast pathological proliferation signaling pathway
Pathological Alteration of FoxO3a Activity Promotes Idiopathic Pulmonary Fibrosis Fibroblast Proliferation on Type I Collagen Matrix. Richard Seonghun Nho, et al. Am J Pathol. 2011 Nov;179(5):2420-2430. PMC3204034, F7

Schematic illustration of the IPF fibroblast pathological proliferation signaling pathway. When IPF fibroblasts interact with polymerized collagen, Akt activity is inappropriately high as a result of low PTEN activity. Akt phosphorylates and inactivates FoxO3a by promoting its translocation to the cytoplasm. Furthermore, p-FoxO3a in the nucleus cannot bind to DNA because of Ser253 phosphorylation. FoxO3a is then unable to activate its target gene p27, and proliferation is not suppressed (left). In contrast, when control fibroblasts interact with polymerized collagen, PTEN activity remains high, suppressing Akt activity. FoxO3a remains active and accumulates in the nucleus, promoting p27 expression and suppressing proliferation (right).

Candidate Homo sapiens genes, from OCR of the figure and alias matching: AKT2, PTEN, AKT1, AKT3
